Catalytic processing of the nuclear factor, REL

Organism: Drosophila melanogaster
Source: Reactome R-DME-209465

Spatzle (SPZ) dimer binding leads to Toll (TL) receptor homodimerisation and activation.
Evidence (PubMed): 15199954

Part of: Imd pathway
Contains the pathways:
- Activated IkappaB kinase (IKK) complex, Phospho IRD5:KEY dimer, phosphorylates REL in the PGN:PGRP-LC/LE receptor 'signalling complex' (followed by: Phosphorylated REL is cleaved by and dissociates from DREDD)
- Phosphorylated REL is cleaved by and dissociates from DREDD

Genes (sub-pathways included) (7): Dredd, Fadd, IKKbeta, PGRP-LC, Rel, imd, key